Relations of Homo sapiens GLCE in Comparative Toxicogenomics Database, through Pathway Commons
This database curates links between chemicals and genes. Its gene-to-gene pairs are inferred by rule, often only because both genes are linked to the same chemical, so the cited papers may not show a direct effect.

GLCE is affected by 17beta-estradiol [PMID 31614463]; CGP 52608 [PMID 28238834]; Delta(9)-tetrahydrocannabinol [PMID 29691375]; FR900359 [PMID 37730182]; Lactic Acid [PMID 30851411]; N(alpha)-methyl-L-tryptophan [PMID 31054353]; Resveratrol [PMID 23557933]; aflatoxin B1 [PMID 19770486, 27153756]; all-trans-retinoic acid [PMID 21934132]; amphotericin B [PMID 28534445]; benzo[a]pyrene [PMID 19770486, 21632981, 21715664, 27901495]; benzo[a]pyrene diol epoxide I [PMID 20382639]; bisphenol A [PMID 31601247, 33670352]; cobalt dichloride [PMID 17553155, 19320972]; copper(II) sulfate [PMID 19549813]; cyclosporin A [PMID 20106945, 25562108]; doxorubicin [PMID 29803840]; fulvestrant [PMID 31601247]; leflunomide [PMID 28988120]; methylmercury chloride [PMID 28001369]; paracetamol [PMID 22230336, 33387578]; perfluorooctanoic acid [PMID 26879310]; potassium chromate [PMID 22714537]; quercetin [PMID 21632981]; resorcinol [PMID 22623647].
GLCE is affected by sunitinib [PMID 31533062]; testosterone [PMID 33359661]; trichostatin A [PMID 24935251]; urethane [PMID 28818685]; valproic acid [PMID 24935251, 25979313, 29154799]; vorinostat [PMID 22083351]; zoledronic acid [PMID 24714768].
GLCE is in a complex with RORA.